A KEGG ortholog group

Pathways
  Two-component system (map02020)

Functional classification
  KEGG Orthology (KO) > Brite Hierarchies > Protein families: signaling and cellular processes > Two-component system
  Two-component system > OmpR family > BraS-BraR (bacitracin transport)

The ortholog described above: two-component system, OmpR family, response regulator protein BraR/BceR
KEGG ortholog K19082
Symbol: braR, bceR

Cross-references
  COG: COG0745
  GO: 0000156

References
  Hiron A et al. Bacitracin and nisin resistance in Staphylococcus aureus: a novel pathway involving the BraS/BraR two-component system (SA2417/SA2418) and both the BraD/BraE and VraD/VraE ABC transporters. Mol Microbiol 81:602-22 (2011) doi:10.1111/j.1365-2958.2011.07735.x
  Kawada-Matsuo M et al. Role of two-component systems in the resistance of Staphylococcus aureus to antibacterial agents. Virulence 2:427-30 (2011) doi:10.4161/viru.2.5.17711
